Organism: Homo sapiens

Complexes listed under this subunit:
1. HT_SC_Cluster310: UNC45B, [this subunit], MYO5C, MYO5B, MYO6, MYO5A [Compleat]

Subunit: UNC45A